Caption: The figure shows the complex interplay involving RAGE, reactive oxygen and nitrogen species, antioxidants, profibrotic cytokines, and their signalling pathways, and, in red, the most relevant effects of pathway activation. The molecules investigated in the present study are coloured in blue. The numbers in square brackets refer to bibliography citations.
Paper: Factors Influencing Oxidative Imbalance in Pulmonary Fibrosis: An Immunohistochemical Study. Simona Inghilleri, et al. Pulm Med. 2011;2011:421409. PMC3109417, F1
Pathway figure: Figure shows the complex interplay involving RAGE, reactive oxygen and nitrogen species, antioxidants, profibrotic cytokines, and their signalling pathways, and, in red, the most relevant effects of pathway activation
